Organism: Arabidopsis thaliana (Mouse-ear cress)

Member: Beta-ureidopropionase, gene PYD3 (At5g64370), UniProt Q8H183, EC 3.5.1.6
  3-(carbamoylamino)propanoate + H2O + 2 H(+) = beta-alanine + NH4(+) + CO2 [RHEA:11184] PMID:11161056, PMID:19413687
  3-(carbamoylamino)-2-methylpropanoate + H2O + 2 H(+) = (R)-3-amino-2-methylpropanoate + NH4(+) + CO2 [RHEA:37339]
  Location: Cytoplasm
  Function: Catalyzes a late step in pyrimidine degradation. Converts N-carbamoyl-beta-aminoisobutyrate and N-carbamoyl-beta-alanine (3-ureidopropanoate) to, respectively, beta-aminoisobutyrate and beta-alanine, ammonia and carbon dioxide. Involved in the recycling of nitrogen from nucleobases to general nitrogen metabolism.
  Evidence for the pathway: experimental (PMID:11161056, PMID:19413687)

Pathway: pyrimidine nucleotide metabolism (nucleotide metabolism) in Arabidopsis thaliana (Mouse-ear cress).
